MNXR105435: Concentrative Nucleoside Transporter (CNT)

Reaction: Na(+) (MNXM27) [side 1] + 2'-deoxyguanosine (MNXM647) [side 1] = Na(+) (MNXM27) [side 2] + 2'-deoxyguanosine (MNXM647) [side 2]
Mass and charge balanced. Transport between compartments.
Compounds:
- Na(+) (MNXM27; chebi:29101), Na, charge 1, SMILES [Na+]
- 2'-deoxyguanosine (MNXM647; chebi:17172), C10H13N5O4, charge 0, SMILES NC1=NC2=C(N=CN2[C@H]2C[C@H](O)[C@@H](CO)O2)C(=O)N1
EC numbers: 2.A.41.2.4

The same reaction in each source database:
- BiGG r1045 (Concentrative Nucleoside Transporter (CNT)): Deoxyguanosine [cytosol] + Sodium [cytosol] = Deoxyguanosine [extracellular] + Sodium [extracellular]
- VMH r1045: Sodium [extracellular] + Deoxyguanosine [extracellular] => Sodium [cytosol] + Deoxyguanosine [cytosol]
